MNXR120131: reaction in the MetaNetX namespace

Reaction: 2-(4-hydroxybenzyl)-malate (MNXM104997) + H(+) (MNXM1) + CoA (MNXM727276) = acetyl-CoA (MNXM1104266) + 3-(4-hydroxyphenyl)pyruvate (MNXM153) + H2O (WATER)
Mass and charge balanced.
EC numbers: 2.3.3

The same reaction in each source database:
- MetaCyc RXN-16493: 3-(4-hydroxyphenyl)pyruvate + acetyl-CoA + H2O => 2-(4-hydroxybenzyl)-malate + coenzyme A + H+
- ModelSEED rxn46485: H2O + Acetyl-CoA + p-hydroxyphenylpyruvate = CoA + H+ + 2-(4-hydroxybenzyl)-malate
